ERI1: pathway-derived functional interactions
Reactome functional interaction network. Organism: Homo sapiens.

ERI1 acts on [activation] LAS1L, NOL9, PELP1, SENP3, TEX10, WDR18.
ERI1 is functionally linked, without direction, to [same reaction] C1D, DIS3, EXOSC10, ISG20L2, MPHOSPH6, MTREX.